YNCQ0026W (SGD:S000007326)
GO-CAM causal activity model. Organism: Saccharomyces cerevisiae S288C.

Annotated activities:
- YNCQ0026W acts in mitochondrial translational elongation [PMID 9023104]
- YNCQ0026W has triplet codon-amino acid adaptor activity [PMID 9023104]
Other statements:
- YNCQ0026W (located in mitochondrion) [PMID 9023104]